ManR regulon
Xanthomonas axonopodis pv. citri str. 306, RegPrecise 3

Biological process: Mannosides utilization; Mannose utilization
Effector: Mannose
Regulator family: LacI
Regulator locus tag: XAC1555
Regulog: ManR - Xanthomonadales
Regulator type: Transcription factor
Regulation mode: repressor
Size: 6 genes in 3 operons
Method: comparative genomics reconstruction; positions are relative to the first gene's start codon

Regulated operons:
- manR-manP-manK2-manI2. Site: TAATTGGATCGATCCAATTT at -90 (score 6.3). Genes: manR (XAC1555): Mannose utilization transcriptional regulator ManR, LacI family; manP (XAC1556): Predicted mannose transporter, GGP family; manK2 (XAC1557): Fructokinase in mannoside utilization gene cluster (EC 2.7.1.4); manI2 (XAC1558): D-mannose isomerase (EC 5.3.1.7).
- omp(Man). Sites: GCATTAGAACGATCTAATCG at -229 (score 5.5); TCGTTGGATCGATACAAAGC at -117 (score 4.9). Genes: omp(Man) (XAC1910): Mannosides-regulated TonB-dependent outer membrane receptor.
- mnnA. Site: AGTTTAGATCGATCCAAGCC at -302 (score 5.7). Genes: mnnA (XAC4355): Alpha-1,2-mannosidase.
